Relations of Homo sapiens CDX2 in PhosphoSitePlus, through Pathway Commons

CDX2 has its phosphorylation controlled by CDK2 [PMID 16027724]; GSK3B [PMID 16027724]; MAPK14 [PMID 16027724].